MNXR116525: RXN-10797.c

Reaction: 1,8-Dihydroxy-3-methylnaphthalene = plumbagin
Not balanced or not checked.
Compounds:
- 1,8-Dihydroxy-3-methylnaphthalene (MNXM12429; chebi:31041), C11H10O2, charge 0, SMILES CC1=CC2=C(C(O)=CC=C2)C(O)=C1
- plumbagin (MNXM21012; chebi:8273), C11H8O3, charge 0, SMILES CC1=CC(=O)C2=C(O)C=CC=C2C1=O

The same reaction in each source database:
- MetaCyc RXN-10797: 1,8-dihydroxy-3-methylnaphthalene => plumbagin
- ModelSEED rxn21130 (RXN-10797.c): 1,8-Dihydroxy-3-methylnaphthalene = Plumbagin
